Pathway: chorismate biosynthesis
Organism: Aliarcobacter butzleri (strain RM4018) (Arcobacter butzleri)

Class: Metabolic intermediate biosynthesis

Sub-pathway: chorismate from D-erythrose 4-phosphate and phosphoenolpyruvate
Step 3 of 7: 3-dehydroquinate dehydratase, gene aroQ (Abu_0488), UniProt A8ES39, EC 4.2.1.10
  3-dehydroquinate = 3-dehydroshikimate + H2O [RHEA:21096]
  Function: Catalyzes a trans-dehydration via an enolate intermediate.
  Evidence for the pathway: by sequence model
Step 6 of 7: 3-phosphoshikimate 1-carboxyvinyltransferase, gene aroA (Abu_2051), UniProt A8EWE5, EC 2.5.1.19
  3-phosphoshikimate + phosphoenolpyruvate => 5-O-(1-carboxyvinyl)-3-phosphoshikimate + phosphate [RHEA:21256]
  Location: Cytoplasm
  Evidence for the pathway: by sequence model
Step 7 of 7: Chorismate synthase, gene aroC (Abu_1614), UniProt A8EV89, EC 4.2.3.5
  5-O-(1-carboxyvinyl)-3-phosphoshikimate = chorismate + phosphate [RHEA:21020]
  Cofactors: FMNH2
  Evidence for the pathway: by sequence model
